gpcr
Organism: Homo sapiens
Source: Almen2009, functional category of intercellular communication
Parent category: receptor

Members (691):
1. ACKR1, ACKR2, ACKR3, ACKR4, ADGRA2, ADGRB2, ADGRB3, ADGRD1, ADGRD2, ADGRE4P, ADGRE5, ADGRF2P, ADGRF3, ADGRF5, ADGRG1, ADGRG2, ADGRG4, ADGRG6, ADGRG7, ADGRL1, ADGRL3, ADGRL4, ADGRV1, ADORA2A, ADORA2B, ADORA3, ADRA1B, ADRA1D, ADRA2B, ADRA2C, ADRB1, ADRB2, ADRB3, AGTR2, APLNR, AVPR1B, BDKRB1, BDKRB2, BRS3, C3AR1, C5AR1, C5AR2, CASR, CCKAR, CCR1, CCR10, CCR3, CCR4, CCR6, CCR7
2. CCR8, CCR9, CCRL2, CELSR1, CELSR2, CELSR3, CHRM1, CHRM3, CHRM5, CMKLR1, CMKLR2, CNR1, CNR2, CRHR2, CX3CR1, CXCR1, CXCR2, CXCR3, CXCR4, CXCR5, CXCR6, CYSLTR1, CYSLTR2, DRD1, DRD2, DRD3, DRD4, DRD5, EDNRA, EDNRB, F2R, F2RL1, F2RL2, F2RL3, FFAR1, FFAR2, FFAR3, FFAR4, FPR1, FPR2, FPR3, FSHR, FZD1, FZD10, FZD2, FZD3, FZD5, FZD7, FZD8, FZD9
3. GABBR1, GABBR2, GALR1, GALR2, GALR3, GHRHR, GHSR, GIPR, GLP1R, GLP2R, GNRHR, GNRHR2, GPBAR1, GPR101, GPR107, GPR119, GPR12, GPR132, GPR135, GPR139, GPR146, GPR148, GPR15, GPR150, GPR151, GPR152, GPR153, GPR156, GPR157, GPR158, GPR162, GPR17, GPR171, GPR173, GPR174, GPR176, GPR179, GPR18, GPR182, GPR183, GPR19, GPR20, GPR21, GPR22, GPR25, GPR26, GPR27, GPR3, GPR31, GPR32
4. GPR33, GPR34, GPR37, GPR37L1, GPR39, GPR4, GPR42, GPR50, GPR52, GPR55, GPR61, GPR62, GPR63, GPR65, GPR75, GPR78, GPR82, GPR83, GPR84, GPR85, GPR87, GPR88, GPRC5A, GPRC5D, GPRC6A, GRM1, GRM2, GRM3, GRM4, GRM5, GRPR, HCAR1, HCAR3, HCRTR1, HCRTR2, HRH1, HRH3, HRH4, HTR1A, HTR1B, HTR1D, HTR1E, HTR1F, HTR2A, HTR2B, HTR2C, HTR5A, HTR6, KISS1R, LGR4
5. LGR6, LHCGR, LPAR2, LPAR4, LPAR6, LTB4R, LTB4R2, MAS1, MAS1L, MC1R, MC2R, MC3R, MC4R, MC5R, MCHR1, MCHR2, MLNR, MRGPRD, MRGPRF, MRGPRG, MRGPRX2, MRGPRX3, MRGPRX4, MTNR1A, MTNR1B, NMBR, NMUR1, NMUR2, NPBWR1, NPBWR2, NPFFR1, NPFFR2, NPSR1, NPY1R, NPY2R, NPY4R, NPY6R, NTSR1, NTSR2, OPN1LW, OPN1MW, OPN1SW, OPN3, OPN5, OPRD1, OPRK1, OPRL1, OPRM1, OR10A2, OR10A3
6. OR10A6, OR10A7, OR10AD1, OR10AG1, OR10C1, OR10D3, OR10D4P, OR10G2, OR10G3, OR10G6, OR10G7, OR10H1, OR10H2, OR10H3, OR10H4, OR10H5, OR10J1, OR10J3, OR10J4, OR10J6P, OR10K1, OR10K2, OR10Q1, OR10R2, OR10T2, OR10V1, OR10X1, OR10Z1, OR11A1, OR11G2, OR11H1, OR11H12, OR11H2, OR11H4, OR11H6, OR11H7, OR11L1, OR12D2, OR12D3, OR13A1, OR13C2, OR13C3, OR13C4, OR13C5, OR13C6P, OR13C8, OR13C9, OR13D1, OR13F1, OR13G1
7. OR13H1, OR13J1, OR14A2, OR14C36, OR14I1, OR14J1, OR14L1, OR1A1, OR1A2, OR1B1, OR1C1, OR1D2, OR1E1, OR1E3, OR1F1, OR1F12P, OR1F2P, OR1I1, OR1J1, OR1J4, OR1K1, OR1L1, OR1L3, OR1L4, OR1L6, OR1L8, OR1M1, OR1N2, OR1P1, OR1Q1, OR1S1, OR1S2, OR2A1, OR2A12, OR2A2, OR2A25, OR2A4, OR2A5, OR2A7, OR2AE1, OR2AG1, OR2AG2, OR2AK2, OR2AP1, OR2AT4, OR2B11, OR2B2, OR2B3, OR2B6, OR2C1
8. OR2D2, OR2D3, OR2F1, OR2F2, OR2G6, OR2H1, OR2H2, OR2I1, OR2J1, OR2J2, OR2J3, OR2L13, OR2L2, OR2L3, OR2L5, OR2L8, OR2M2, OR2M3, OR2M4, OR2M5, OR2M7, OR2S2, OR2T1, OR2T10, OR2T11, OR2T12, OR2T2, OR2T27, OR2T29, OR2T3, OR2T33, OR2T4, OR2T5, OR2T6, OR2T8, OR2V1, OR2V2, OR2W1, OR2W3, OR2W5P, OR2W6P, OR2Y1, OR2Z1, OR3A2, OR3A3, OR3A4P, OR4A16, OR4A4P, OR4A5, OR4A8
9. OR4B1, OR4C11, OR4C16, OR4C45, OR4C46, OR4C6, OR4D1, OR4D10, OR4D11, OR4D2, OR4D5, OR4D6, OR4D9, OR4E1, OR4E2, OR4F17, OR4F21, OR4F3, OR4F4, OR4F5, OR4F6, OR4K1, OR4K13, OR4K14, OR4K15, OR4K2, OR4K5, OR4L1, OR4M1, OR4M2, OR4N2, OR4N4, OR4N5, OR4Q2, OR4Q3, OR4S1, OR4S2, OR4X1, OR4X2, OR51A2, OR51A4, OR51A7, OR51B2, OR51B4, OR51B5, OR51B6, OR51D1, OR51F1, OR51F2, OR51G1
10. OR51G2, OR51H1, OR51I1, OR51I2, OR51J1, OR51L1, OR51Q1, OR51S1, OR51V1, OR52A1, OR52A4P, OR52A5, OR52B2, OR52B4, OR52B6, OR52D1, OR52E1, OR52E2, OR52E4, OR52E8, OR52H1, OR52I1, OR52I2, OR52J3, OR52K1, OR52L1, OR52L2P, OR52M1, OR52N1, OR52N2, OR52N4, OR52N5, OR52P1, OR52Z1P, OR56A1, OR56A3, OR56A5, OR56B1, OR56B2, OR56B4, OR5A1, OR5A2, OR5AC1, OR5AL1, OR5AN1, OR5AR1, OR5AS1, OR5AU1, OR5B12, OR5B17
11. OR5B2, OR5B21, OR5B3, OR5D13, OR5D14, OR5D16, OR5F1, OR5G3, OR5H1, OR5H15, OR5H2, OR5H6, OR5I1, OR5J2, OR5K2, OR5K3, OR5K4, OR5L1, OR5L2, OR5M1, OR5M10, OR5M11, OR5M8, OR5M9, OR5P2, OR5P3, OR5T1, OR5T2, OR5T3, OR5V1, OR5W2, OR6A2, OR6B1, OR6C1, OR6C2, OR6C3, OR6C6, OR6C65, OR6C70, OR6C74, OR6C75, OR6C76, OR6F1, OR6J1, OR6K2, OR6K3, OR6K6, OR6M1, OR6N1, OR6N2
12. OR6P1, OR6Q1, OR6S1, OR6T1, OR6X1, OR6Y1, OR7A10, OR7A17, OR7A2P, OR7A5, OR7C1, OR7D2, OR7D4, OR7E24, OR7G3, OR8A1, OR8B12, OR8B3, OR8B4, OR8D1, OR8D2, OR8D4, OR8G1, OR8G2P, OR8G3, OR8H1, OR8H2, OR8H3, OR8I2, OR8J1, OR8J2, OR8J3, OR8K1, OR8K3, OR8S1, OR8U3, OR8U8, OR8U9, OR9A1P, OR9A2, OR9A4, OR9G1, OR9G4, OR9G9, OR9I1, OR9K2, OR9Q1, OXER1, OXGR1, OXTR
13. P2RY1, P2RY10, P2RY12, P2RY13, P2RY14, P2RY2, P2RY4, P2RY6, P2RY8, PRLHR, PROKR1, PROKR2, PTAFR, PTGDR, PTGDR2, PTGER1, PTGER2, PTGER4, PTGFR, QRFPR, RGR, RHO, RRH, RXFP2, RXFP3, RXFP4, S1PR1, S1PR2, S1PR3, S1PR4, S1PR5, SCTR, SLC52A1, SLC52A2, SLC52A3, SMO, SSTR1, SSTR2, SSTR3, SSTR4, SSTR5, SUCNR1, TAAR1, TAAR2, TAAR3P, TAAR5, TAAR6, TAAR8, TAAR9, TACR1
14. TACR2, TACR3, TAS1R1, TAS1R2, TAS1R3, TAS2R1, TAS2R10, TAS2R13, TAS2R16, TAS2R19, TAS2R20, TAS2R3, TAS2R30, TAS2R31, TAS2R38, TAS2R39, TAS2R4, TAS2R40, TAS2R41, TAS2R42, TAS2R43, TAS2R46, TAS2R5, TAS2R50, TAS2R60, TAS2R7, TAS2R8, TAS2R9, TBXA2R, TMIGD3, TRHR, TSHR, UTS2R, VIPR1, VIPR2, VN1R1, VN1R2, VN1R3, VN1R4, VN1R5, XCR1